The current understanding of PELP1 signaling pathway
Regulation of aromatase induction by nuclear receptor coregulator PELP1. Ratna K. Vadlamudi, et al. J Steroid Biochem Mol Biol. ;118(4-5):211-218. PMC2826517, F1

Schematic representation of the current understanding of PELP1 signaling pathway. PELP1 participates in NR non-genomic signaling by coupling NRs with cytosolic kinases (Src and PI3K) and growth factor signaling components. PELP1 contains 10 LXXLL (NR interacting motifs) and interacts with several nuclear receptors (ER, ERR, GR, PR, AR, RXR). PELP1 interacts with histones and histone modifying enzymes (including CBP, P300, HDAC2, LSD1) and promotes chromatin remodeling. PELP1 interacts with pRb, is phosphorylated by CDKs and plays a role in NR mediated cell cycle progression.

Automatic matches of the figure's words to Homo sapiens gene names (unchecked): EGF, EGFR, PELP1, SRC, AR, STAT3
